# C20819
KEGG compound C20819
Also called: Carbapenem biosynthesis intermediate 5

## Properties
  Formula: C11H18N2O3S
  Exact mass: 258.1038
  Mol weight: 258.34

## Reactions
  C20819 <=> 2,3-Dihydrothienamycin (R10739)
  C20819 <=> 8-Dehydroxythienamycin (R10743)
  C20823 <=> C20819 (R10755)

## Pathways
  Carbapenem biosynthesis (map00332)
  Biosynthesis of secondary metabolites (map01110)

## Cross-references
  PubChem: 254741285
